Glycolysis in tumor and tumor microenvironment is associated with immunotherapy resistance
Altered glycolysis results in drug-resistant in clinical tumor therapy. Jinghui Peng, et al. Oncol Lett. 2021 May;21(5):369. PMC7967983, F2

Glycolysis in tumor and tumor microenvironment is associated with immunotherapy resistance. STAT1 mediates tumor resistance to immunotherapy in the tumor microenvironment. Interferon regulates PD-L1 expression via the JAK1/JAK2-STAT1/STAT2/STAT3-IRF1 axis in tumor cells. STAT1 increases the expression of genes associated with glycolysis and oxidative phosphorylation. Wnt ligand inhibits mitochondrial function via the Wnt-β-catenin target gene, c-myc. However, PTEN loss can induce abnormal accumulation of β-catenin, and subsequently activate the Wnt-β-catenin signaling pathway. AKT also plays key roles in regulating immunotherapy resistance by decreasing PGC1α expression in tumor infiltrating lymphocytes and upregulating membrane localization of GLUT1. During the lactate producing process, PTEN-loss acts as an activator in tumor cells, and increased lactate induces an extracellular acid environment that inhibits MCT-1, which disturbs the metabolism in T-cells. STAT, signal transducer and activators of transcription; PD-L1, programmed cell death-ligand 1; PGC1α, peroxisome proliferator-activated receptor gamma coactivator 1-α; GLUT, glucose and glucose transporters; MCT, monocarboxylic transporters; OXPHOS, oxidative phosphorylation; IRF1, interferon regulatory factor 1.

Automatic matches of the figure's words to Homo sapiens gene names (unchecked): IRF1, CTNNB1, PTEN, MTOR
